Conversion of tabersonine to 3-hydroxy-2,3-dihydrotabersonine by the combined action of T3O and T3R enzymes
Completion of the seven-step pathway from tabersonine to the anticancer drug precursor vindoline and its assembly in yeast. Yang Qu, et al. Proc Natl Acad Sci U S A. 2015 May 12;112(19):6224-6229. PMC4434687, F4

Conversion of tabersonine to 3-hydroxy-2,3-dihydrotabersonine by the combined action of T3O and T3R enzymes. In the absence of T3R, the proposed intermediate is spontaneously converted to byproduct MIAs 1′-3′. Reduction of MIA 1′ with sodium borohydride yields the expected diol.

Possible Homo sapiens genes, matched automatically to the figure's text: MIA3, MIA, DIO1
